Decrease, Adenosine triphosphate pool leads to Decrease, Vascular integrity
Key event relationship 3677, AOP-Wiki
Upstream event: Decrease, Adenosine triphosphate pool
Downstream event: Decrease, Vascular integrity

Part of:
- Peroxisome proliferator-activated receptor alpha activation leading to early life stage mortality via reduced adenosine triphosphate (AOP 612)